Curated chemical-gene interactions, Comparative Toxicogenomics Database
Organism: Oncorhynchus mykiss

The compound binds to protein:
- ESR1 (PMID 11162928)

Interactions in context:
- the compound affects the reaction [Estradiol binds to ER protein] (PMID 16398133)

Compound: Methoxychlor (MeSH D008731)
